Reaction: 5a,11a-dehydrooxytetracycline (MNXM10345) + NADP(+) (MNXM5) + H2O (WATER) = H(+) (MNXM1) + 5a,11a-dehydrotetracycline (MNXM2907) + O2 (MNXM735438) + NADPH (MNXM738702)
Mass and charge balanced.

The same reaction in each source database:
- KEGG: 5a,11a-Dehydrotetracycline + NADPH + H+ + Oxygen <=> 5a,11a-Dehydrooxytetracycline + NADP+ + H2O
- MetaCyc: 5a,11a-dehydrotetracycline + dioxygen + NADPH + H+ => 5a,11a-dehydrooxytetracycline + H2O + NADP+
- Rhea: 5a,11a-dehydrotetracycline + NADPH + O2 + H(+) = 5a,11a-dehydrooxytetracycline + NADP(+) + H2O
- ModelSEED: NADPH + O2 + H+ + 12-Dehydrotetracycline = H2O + NADP + 5a,11a-Dehydrooxytetracycline

Names: 5a,11a-dehydrotetracycline,NADPH:oxygen oxidoreductase (5-hydroxylating); 12-dehydrotetracycline 5-monooxygenase
EC numbers: 1.14.13.234 (12-dehydrotetracycline 5-monooxygenase)
Source identifiers: KEGG R09198, MetaCyc RXN-17976, Rhea 50388, ModelSEED rxn44542
MetaNetX MNXR139675
